Organism: Escherichia coli O9:H4 (strain HS)

Sub-pathway: L-methionine from L-homocysteine (MetE route)
Step 1 of 1: 5-methyltetrahydropteroyltriglutamate--homocysteine methyltransferase, gene metE (EcHS_A4053), UniProt A8A6T6, EC 2.1.1.14
  5-methyltetrahydropteroyltri-L-glutamate + L-homocysteine = tetrahydropteroyltri-L-glutamate + L-methionine [RHEA:21196]
  Cofactors: Zn(2+)
  Function: Catalyzes the transfer of a methyl group from 5-methyltetrahydrofolate to homocysteine resulting in methionine formation.
  Evidence for the pathway: by sequence model

Sub-pathway: O-succinyl-L-homoserine from L-homoserine
Step 1 of 1: Homoserine O-succinyltransferase, gene metAS (EcHS_A4247), UniProt A8A7A9, EC 2.3.1.46
  L-homoserine + succinyl-CoA = O-succinyl-L-homoserine + CoA [RHEA:22008]
  Location: Cytoplasm
  Function: Transfers a succinyl group from succinyl-CoA to L-homoserine, forming succinyl-L-homoserine.
  Evidence for the pathway: by sequence model

Pathway: L-methionine biosynthesis via de novo pathway (amino-acid biosynthesis) in Escherichia coli O9:H4 (strain HS).
